A human gene variant entry

Variations:
mutations; OmimVar: 605025

Networks:
Cytoskeleton in muscle cells (nt06539)
Integrin signaling (nt06548)

Diseases:
Epidermolysis bullosa, junctional (H00586)
Congenital interstitial lung disease with nephrotic syndrome and epidermolysis bullosa (H02500)

The variant described above: ITGA3 mutation
KEGG variant 3675v1, Homo sapiens
Type: Loss of function
Gene: ITGA3  integrin alpha-3 preproprotein

References:
Yalcin EG et al. Crucial role of posttranslational modifications of integrin alpha3 in interstitial lung disease and nephrotic syndrome. Hum Mol Genet 24:3679-88 (2015) PMID:25810266
